Pathway figure: Unfolded protein response and ER-associated degradation under freezing, anoxia, and dehydration stresses in the freeze-tolerant wood frogs
Paper: Role of unfolded protein response and ER-associated degradation under freezing, anoxia, and dehydration stresses in the freeze-tolerant wood frogs. Jacques Niles, et al. Cell Stress Chaperones. 2023 Jan;28(1):61-77. PMC9877271, F1
Text mining of the figure suggests these Homo sapiens genes: ATF6, ATF4, ATF3

Caption: Schematic diagram of UPR signaling and ERAD pathway proteins under ER stress. In an inactive state, IRE-1 and PERK are associated with Grp78. However, under ER stress, when the levels of misfolded/unfolded proteins rise in the ER lumen, Grp78 is competitively titrated by the excess of unfolded proteins, and this leads to activation of ATF6, PERK-1, and IRE-1 via oligomerization and autophosphorylation. Inactive ATF6 (90 kDa) translocates to the Golgi apparatus and becomes active (50 kDa), then translocates to the nucleus to guide adaptive transcriptional responses of downstream targets (Grp78, Grp94). Activated PERK stimulates eIF2α, and phosphorylates and induces ATF4, which leads to transcription of downstream gene targets (GADD153, GADD34). IRE-1 oligomerization catalyzes the splicing of XBP-1 mRNA to synthesize 50 kDa active XBP-1 protein that can induce expression of Grp chaperones (Grp78, Grp94). The action of Grps enhances the protein folding capacity of cells along with ERAD protein (EDEM) that induces proteasomal degradation of misfolded/unfolded proteins. Image created with www.BioRender.com
